PROP1
Organism: Homo sapiens
Identifier: O75360
Protein name: Homeobox protein prophet of Pit-1

Regulation collected from pathway and interaction resources:
1. hsa-miR-511-5p targets the mRNA of PROP1 [miRTarBase; PMID 25434367]
2. hsa-miR-593-3p targets the mRNA of PROP1 [miRTarBase; PMID 25434367]
3. Binding partners, no direction known: TLE5 [HINT, HuRI; PMID 23732115]

Intercellular roles and location: intracellular